MNXR146338: Ribonucleoside triphosphate reductase ATP

Reaction: dATP (MNXM286) + thioredoxin disulfide (MNXM729076) + H2O (WATER) = ATP (MNXM3) + Thioredoxin (MNXM741334)
Not balanced or not checked.
Compounds:
- dATP (MNXM286; chebi:61404), C10H12N5O12P3, charge -4, SMILES NC1=NC=NC2=C1N=CN2[C@H]1C[C@H](O)[C@@H](COP(=O)([O-])OP(=O)([O-])OP(=O)([O-])[O-])O1
- thioredoxin disulfide (MNXM729076; chebi:18191), C6H8N2O2S2*4, charge 0, SMILES [*]N[C@@H](CSSC[C@H](N[*])C([*])=O)C([*])=O
- H2O (WATER; mnx:WATER), H2O, charge 0, SMILES [H]O[H]
- ATP (MNXM3; chebi:30616), C10H12N5O13P3, charge -4, SMILES NC1=NC=NC2=C1N=CN2[C@@H]1O[C@H](COP(=O)([O-])OP(=O)([O-])OP(=O)([O-])[O-])[C@@H](O)[C@H]1O
- Thioredoxin (MNXM741334; keggC:C00342), C10H14N4O4S2*4, charge 0, SMILES [*]N[C@@H](CS)C(=O)N[C@@H]([*])C(=O)N[C@@H]([*])C(=O)N[C@@H](CS)C([*])=O
EC numbers: 1.17.4.2 (ribonucleoside-triphosphate reductase (thioredoxin))

The same reaction in each source database:
- BiGG RNTR1 (Ribonucleoside triphosphate reductase ATP): DATP C10H12N5O12P3 + H2O H2O + Oxidized thioredoxin = ATP C10H12N5O13P3 + Reduced thioredoxin
